A compound

Properties:
Formula: CH5AsO3
Exact mass: 139.9455
Mol weight: 139.97

Reactions:
this compound + 2 Glutathione <=> Methanearsonous acid + Glutathione disulfide + H2O (R05748, EC 1.20.4.2)

Pathways:
Chemical carcinogenesis - reactive oxygen species (map05208)

Classification:
Pesticides > Pesticides > Herbicides > Arsenical herbicides

The compound described above: Methylarsonate
KEGG compound C07294
Also called: Methylarsonic acid; MAA

Cross-references:
CAS: 124-58-3
PubChem: 9503
NIKKAJI: J3.259J
